Pathway figure: Effect of Host Genetic Variation on the Pharmacokinetics and Clinical Response of Non-nucleoside Reverse Transcriptase Inhibitors
Paper: Effect of Host Genetic Variation on the Pharmacokinetics and Clinical Response of Non-nucleoside Reverse Transcriptase Inhibitors. Akihiko Saitoh, et al. Futur HIV Ther. ;2(1):69-81. PMC3010754, F1
Possible Homo sapiens genes, matched automatically to the figure's text: CYP2B6, CYP2A6, CYP1A2, CYP2C9

Caption: CYP: Cytochrome P450. Larger arrows represent major pathway and smaller arrows represent minor pathway [, ]
